Pathway: siroheme biosynthesis
Organism: Methylococcus capsulatus (strain ATCC 33009 / NCIMB 11132 / Bath)

Class: Porphyrin-containing compound metabolism

Sub-pathway: precorrin-2 from uroporphyrinogen III
Step 1 of 1: Siroheme synthase, gene cysG (MCA2089), UniProt Q606C9, EC 2.1.1.107, 1.3.1.76, 4.99.1.4
  uroporphyrinogen III + 2 S-adenosyl-L-methionine = precorrin-2 + 2 S-adenosyl-L-homocysteine + H(+) [RHEA:32459]
  precorrin-2 + NAD(+) = sirohydrochlorin + NADH + 2 H(+) [RHEA:15613]
  siroheme + 2 H(+) = sirohydrochlorin + Fe(2+) [RHEA:24360]
  Evidence for the pathway: by sequence model

Sub-pathway: sirohydrochlorin from precorrin-2
Step 1 of 1: Siroheme synthase, gene cysG (MCA2089), UniProt Q606C9, EC 2.1.1.107, 1.3.1.76, 4.99.1.4
  uroporphyrinogen III + 2 S-adenosyl-L-methionine = precorrin-2 + 2 S-adenosyl-L-homocysteine + H(+) [RHEA:32459]
  precorrin-2 + NAD(+) = sirohydrochlorin + NADH + 2 H(+) [RHEA:15613]
  siroheme + 2 H(+) = sirohydrochlorin + Fe(2+) [RHEA:24360]
  Evidence for the pathway: by sequence model

Sub-pathway: siroheme from sirohydrochlorin
Step 1 of 1: Siroheme synthase, gene cysG (MCA2089), UniProt Q606C9, EC 2.1.1.107, 1.3.1.76, 4.99.1.4
  uroporphyrinogen III + 2 S-adenosyl-L-methionine = precorrin-2 + 2 S-adenosyl-L-homocysteine + H(+) [RHEA:32459]
  precorrin-2 + NAD(+) = sirohydrochlorin + NADH + 2 H(+) [RHEA:15613]
  siroheme + 2 H(+) = sirohydrochlorin + Fe(2+) [RHEA:24360]
  Evidence for the pathway: by sequence model
